Pathway figure: Ubiquitin enzymes in the TCR signaling pathway
Paper: Ubiquitin enzymes in the regulation of immune responses. Petra Ebner, et al. Crit Rev Biochem Mol Biol. 2017 Jul 4;52(4):425-460. PMC5490640, F3
Possible Homo sapiens genes, matched automatically to the figure's text: CD4, CD28, PLCG1, LCK, ZAP70, ITCH, USP9X, OTUD7B, PC, BCL10, USP18, CYLD, TAB2, TAB1, MIB2, USP15, MDM2, RELA, PELI1

Caption: Ubiquitin enzymes in the TCR signaling pathway. Antigen binding to the TCR leads to the recruitment of the tyrosine kinase LCK, which phosphorylates the TCR signaling chain CD3ζ, which recruits ZAP70. Subsequent phosphorylation of LAT and SLP-76 by ZAP70 triggers activation of PLCγ1, cleaving PIP2 to IP3, and DAG. IP3 and DAG activate NF-κB, AP-1, and NFAT via the protein kinase PKCθ, RAS, and calcium, respectively. NF-κB and AP-1 activation is mediated by the CBM complex, consisting of CARMA1, BCL10, and MALT1, which cooperates with an E3 and the Lys 63-specific E2 dimer UBC13/UEV1A. Ubiquitination of BCL10 leads to the recruitment of the TAB2/TAB1/TAK1 complex and the IKK complex for NF-κB and JNK activation. E3 ligases are indicated in red, DUBs in purple, and transcription factors in green (see color version of this figure at www.tandfonline.com/ibmg).
